Organism: Mycobacterium leprae (strain TN)

Sub-pathway: L-cysteine from L-serine
Step 2 of 2: O-acetylserine sulfhydrylase, gene cysK (ML0839), UniProt O32978, EC 2.5.1.47
  O-acetyl-L-serine + hydrogen sulfide = L-cysteine + acetate [RHEA:14829]
  Cofactors: pyridoxal 5'-phosphate

Pathway: L-cysteine biosynthesis (amino-acid biosynthesis) in Mycobacterium leprae (strain TN).
